Pathway figure: Schematic diagram summarizing alterations in molecules of the signalling pathway leading to protein synthesis in Lean and Obese Zucker rats after High force electrical stimulation (HFES)
Paper: Lean and Obese Zucker Rats Exhibit Different Patterns of p70S6kinase Regulation in the Tibialis Anterior Muscle in Response to High Force Muscle Contraction. Anjaiah Katta, et al. Muscle Nerve. ;39(4):503-511. PMC2803764, F6

Caption: Schematic diagram summarizing alterations in molecules of the signalling pathway leading to protein synthesis in Lean and Obese Zucker rats after High force electrical stimulation (HFES). Molecules shown in dark shaded, medium shaded and empty circles represent no change, complete and incomplete activation, respectively. Molecules shown in dashed rectangles were not measured in this study.
